MNXR122843: reaction in the MetaNetX namespace

Reaction: versicolorin A (MNXM13255) + H(+) (MNXM1) + NADPH (MNXM738702) = NADP(+) (MNXM5) + versicolorin B (MNXM9227)
Mass and charge balanced.
Compounds:
- versicolorin A (MNXM13255; chebi:77976), C18H9O7, charge -1, SMILES O=C1C2=CC3=C(C(O)=C2C(=O)C2=C1C=C([O-])C=C2O)[C@@H]1C=CO[C@@H]1O3
- H(+) (MNXM1; mnx:PROTON), H, charge 1, SMILES [H+]
- NADPH (MNXM738702; chebi:57783), C21H26N7O17P3, charge -4, SMILES NC(=O)C1=CN([C@@H]2O[C@H](COP(=O)([O-])OP(=O)([O-])OC[C@H]3O[C@@H](N4C=NC5=C4N=CN=C5N)[C@H](OP(=O)([O-])[O-])[C@@H]3O)[C@@H](O)[C@H]2O)C=CC1
- NADP(+) (MNXM5; chebi:58349), C21H25N7O17P3, charge -3, SMILES NC(=O)C1=CC=C[N+]([C@@H]2O[C@H](COP(=O)([O-])OP(=O)([O-])OC[C@H]3O[C@@H](N4C=NC5=C4N=CN=C5N)[C@H](OP(=O)([O-])[O-])[C@@H]3O)[C@@H](O)[C@H]2O)=C1
- versicolorin B (MNXM9227; chebi:77951), C18H11O7, charge -1, SMILES O=C1C2=CC3=C(C(O)=C2C(=O)C2=C1C=C([O-])C=C2O)[C@@H]1CCO[C@@H]1O3
EC numbers: 1.3.1

The same reaction in each source database:
- MetaCyc RXN-9495: versicolorin B + NADP+ => versicolorin A + NADPH + H+
- ModelSEED rxn46181: NADP + Versicolorin C = NADPH + 2 H+ + anthra[2,3-b]furo[3,2-d]furan-5,10-dione, 3a,12a-dihydro-4,6,8-trihydroxy-, (3aS-cis)-
